Pathway figure: Fates of Beta-catenin, when the canonical Wnt pathway is not activated
Paper: The Significance of the Dysregulation of Canonical Wnt Signaling in Head and Neck Squamous Cell Carcinomas. Jarosław Paluszczak. Cells. 2020 Mar;9(3):723. PMC7140616, F1
Automatic matches of the figure's words to Homo sapiens gene names (unchecked): WIF1, CDH1, CTNNB1, GSK3B, APC, FAT1
Automatic matches of the figure's words to Mus musculus gene names (unchecked): Wif1, Cdh1, Ctnnb1, Apc, Fat1

Caption: The fates of β-catenin, when the canonical Wnt pathway is not activated. Extracellular Wnt ligands are sequestered by antagonistic proteins (SFRPs, WIF1) and cannot bind to FZD/LRP receptors. Membrane-bound β-catenin takes part in cell-cell adhesion, together with E-cadherin and α-catenin. Cytoplasmic β-catenin is phosphorylated by the components of the destruction complex (CK, GSK-3β) and targeted for ubiquitin-mediated proteasomal degradation, and thus cannot translocate to nucleus and activate transcription. TCF/LEF transcription factors form complexes with suppressors of β-catenin-dependent transcription (e.g., Groucho) and cannot stimulate the expression of WRE-regulated genes. WRE—Wnt response element, CK—casein kinase 1.
